A KEGG ortholog group

Pathways:
- Biofilm formation - Pseudomonas aeruginosa (map02025)
- Bacterial secretion system (map03070)

Functional classification:
- KEGG Orthology (KO) > Brite Hierarchies > Protein families: signaling and cellular processes > Secretion system
- Secretion system > Type VI secretion system > Imp/Vas secretion system core components

This ortholog is type VI secretion system protein VasG.
KEGG ortholog K11907
Symbol: vasG, clpV

Genes in model organisms:
- Pseudomonas aeruginosa PAO1: clpV1, PA1662, PA2371

Cross-references:
- COG: COG0542
- TC: 3.A.23.1

References:
- Filloux A et al. The bacterial type VI secretion machine: yet another player for protein transport across membranes. Microbiology 154:1570-83 (2008) doi:10.1099/mic.0.2008/016840-0
- Coulthurst SJ. The Type VI secretion system - a widespread and versatile cell targeting system. Res Microbiol 164:640-54 (2013) doi:10.1016/j.resmic.2013.03.017
